Flow chart of the proposed signalling pathway driven by Salubrinal in a mouse model of osteoarthritis
Chondroprotective effects of Salubrinal in a mouse model of osteoarthritis. K. Hamamura, et al. Bone Joint Res. 2015 May;4(5):84-92. PMC4443296, Fig. 9

Flow chart of the proposed signalling pathway driven by Salubrinal in a mouse model of osteoarthritis. NFκB, nuclear factor kappa B; MMP13, matrix metalloproteinase; eIF2α, eukaryotic translation initiation factor 2α

Text mining of the figure suggests these Homo sapiens genes: NFKB2, MMP13, RELB, NFKB1, RELA, REL
